PEK subfamily
Class: enzyme

Members:
1. eukaryotic translation initiation factor 2 alpha kinase 3: EIF2AK3 (eukaryotic translation initiation factor 2 alpha kinase 3)